EC 1.6.5.10: NADPH dehydrogenase (quinone)

Reaction catalysed:
- a quinone + NADPH + H(+) = a quinol + NADP(+)
Comments:
- The enzyme from Escherichia coli is specific for NADPH and is most active with quinone derivatives and ferricyanide as electron acceptors.
- Menaquinone can act as acceptor.
- The enzyme from hog liver is inhibited by dicoumarol and folic acid derivatives but not by 2,4-dinitrophenol.
- Formerly EC 1.6.99.6.
Class: Oxidoreductases (EC 1.-.-.-) > Acting on NADH or NADPH (EC 1.6.-.-) > With a quinone or similar compound as acceptor (EC 1.6.5.-)
Rhea reactions: a quinone + NADPH + H(+) = a quinol + NADP(+) (RHEA:46164)
Cofactors recorded on its proteins: FAD (4), FMN (1)
Pathways recorded on its proteins:
- Lipid metabolism; fatty acid biosynthesis (4)

Swiss-Prot proteins (12 in 8 organisms):
- Bos taurus (Bovine): CBR4 (A4IFA7)
- Escherichia coli (strain K12): mdaB (P0AEY5), nfsA (P17117)
- Escherichia coli O157:H7: mdaB (P0AEY7)
- Escherichia coli O6:H1 (strain CFT073 / ATCC 700928 / UPEC): mdaB (P0AEY6)
- Haemophilus influenzae (strain ATCC 51907 / DSM 11121 / KW20 / Rd): mdaB (P44803)
- Homo sapiens (Human): CBR3 (O75828), CBR4 (Q8N4T8)
- Mus musculus (Mouse): Cbr3 (Q8K354), Cbr4 (Q91VT4)
- Rattus norvegicus (Rat): Cbr4 (Q7TS56), Cbr3 (B2GV72)
